Type: chemical
Organism: Homo sapiens

Targets:
1. [this chemical] up-regulates the activity of PPARD by chemical activation. PMID 31332417
2. [this chemical] down-regulates the activity of AR by chemical inhibition. PMID 23764977

Regulator: perfluorodecanoic acid
Identifier: CHEBI:35546